3-(N-Nitrosomethylamino)propionitrile
KEGG compound C19280
Also called: 3-(Methylnitrosamino)propionitrile

[Properties]
* Formula: C4H7N3O
* Exact mass: 113.0589
* Mol weight: 113.1179

[Cross-references]
* CAS: 60153-49-3
* PubChem: 124489952
* ChEBI: 82359
